Organism: Escherichia coli O8 (strain IAI1)

Sub-pathway: L-isoleucine from 2-oxobutanoate
Step 2 of 4: Ketol-acid reductoisomerase (NADP(+)), gene ilvC (ECIAI1_3961), UniProt B7M5C2, EC 1.1.1.86
  (2R)-2,3-dihydroxy-3-methylbutanoate + NADP(+) = (2S)-2-acetolactate + NADPH + H(+) [RHEA:22068]
  (2R,3R)-2,3-dihydroxy-3-methylpentanoate + NADP(+) = (S)-2-ethyl-2-hydroxy-3-oxobutanoate + NADPH + H(+) [RHEA:13493]
  Cofactors: Mg(2+)
  Function: Involved in the biosynthesis of branched-chain amino acids (BCAA). Catalyzes an alkyl-migration followed by a ketol-acid reduction of (S)-2-acetolactate (S2AL) to yield (R)-2,3-dihydroxy-isovalerate. In the isomerase reaction, S2AL is rearranged via a Mg-dependent methyl migration to produce 3-hydroxy-3-methyl-2-ketobutyrate (HMKB). In the reductase reaction, this 2-ketoacid undergoes a metal-dependent reduction by NADPH to yield (R)-2,3-dihydroxy-isovalerate.
  Evidence for the pathway: by sequence model
Step 3 of 4: Dihydroxy-acid dehydratase, gene ilvD (ECIAI1_3958), UniProt B7M5B9, EC 4.2.1.9
  (2R)-2,3-dihydroxy-3-methylbutanoate => 3-methyl-2-oxobutanoate + H2O [RHEA:24809]
  (2R,3R)-2,3-dihydroxy-3-methylpentanoate => (S)-3-methyl-2-oxopentanoate + H2O [RHEA:27694]
  Cofactors: [2Fe-2S] cluster, Mg(2+)
  Function: Functions in the biosynthesis of branched-chain amino acids. Catalyzes the dehydration of (2R,3R)-2,3-dihydroxy-3-methylpentanoate (2,3-dihydroxy-3-methylvalerate) into 2-oxo-3-methylpentanoate (2-oxo-3-methylvalerate) and of (2R)-2,3-dihydroxy-3-methylbutanoate (2,3-dihydroxyisovalerate) into 2-oxo-3-methylbutanoate (2-oxoisovalerate), the penultimate precursor to L-isoleucine and L-valine, respectively.
  Evidence for the pathway: by sequence model

Pathway: L-isoleucine biosynthesis (amino-acid biosynthesis) in Escherichia coli O8 (strain IAI1).
